EC 2.8.5.2: L-cysteine S-thiosulfotransferase

Class: Transferases (EC 2.-.-.-) > Transferring sulfur-containing groups (EC 2.8.-.-) > Thiosulfotransferases (EC 2.8.5.-)
Reaction catalysed:
- L-cysteinyl-[SoxY protein] + thiosulfate + 2 Fe(III)-[cytochrome c] = S-sulfosulfanyl-L-cysteinyl-[SoxY protein] + 2 Fe(II)-[cytochrome c] + 2 H(+)
- S-sulfanyl-L-cysteinyl-[SoxY protein] + thiosulfate + 2 Fe(III)-[cytochrome c] = S-(2-sulfodisulfanyl)-L-cysteinyl-[SoxY protein] + 2 Fe(II)-[cytochrome c] + 2 H(+)
Rhea reactions: S-sulfanyl-L-cysteinyl-[SoxY protein] + thiosulfate + 2 Fe(III)-[cytochrome c] = S-(2-sulfodisulfanyl)-L-cysteinyl-[SoxY protein] + 2 Fe(II)-[cytochrome c] + 2 H(+) (RHEA:51224); L-cysteinyl-[SoxY protein] + thiosulfate + 2 Fe(III)-[cytochrome c] = S-sulfosulfanyl-L-cysteinyl-[SoxY protein] + 2 Fe(II)-[cytochrome c] + 2 H(+) (RHEA:56720)
Comments:
- The enzyme is part of the Sox enzyme system, which participates in a bacterial thiosulfate oxidation pathway that produces sulfate.
- It catalyzes two reactions in the pathway - early in the pathway it attaches a thiosulfate molecule to the sulfur atom of an L-cysteine of a SoxY protein; later it transfers a second thiosulfate molecule to a sulfane group that is already attached to the same cysteine residue.
Cofactors recorded on its proteins: heme c (5), heme (5), Cu(2+) (1), Zn(2+) (1)

Swiss-Prot proteins (10 in 9 organisms):
- Allochromatium vinosum (Chromatium vinosum): soxA (Q1W3E4)
- Ancylobacter novellus (strain ATCC 8093 / DSM 506 / JCM 20403 / CCM 1077 / IAM 12100 / NBRC 12443 / NCIMB 10456) (Starkeya novella): soxA (D7A6E5)
- Chlorobaculum tepidum (strain ATCC 49652 / DSM 12025 / NBRC 103806 / TLS) (Chlorobium tepidum): soxA (Q8KDM7)
- Chlorobaculum thiosulfatiphilum (Chlorobium limicola f.sp. thiosulfatophilum): soxA (Q8RLX0)
- Hydrogenobacter thermophilus (strain DSM 6534 / IAM 12695 / TK-6): soxA1 (D3DJG4), soxA2 (D3DJG5)
- Hydrogenophilus thermoluteolus (Pseudomonas hydrogenothermophila): soxA (Q08IS0)
- Paracoccus pantotrophus (Thiosphaera pantotropha): soxA (O33434)
- Pseudaminobacter salicylatoxidans: soxA (Q9K4M4)
- Rhodovulum sulfidophilum (Rhodobacter sulfidophilus): soxA (Q939U1)
